EC 1.14.18.1: tyrosinase (BRENDA) (part 18 of 21)
Reaction: 2 L-dopa + O2 = 2 dopaquinone + 2 H2O

Sullivan, M. Beyond brown polyphenol oxidases as enzymes of plant specialized metabolism (2015), Front. Plant Sci., 5, 1-7 .
Organisms: Antirrhinum majus, Beta vulgaris, Juglans regia, no activity in Arabidopsis thaliana, Coreopsis grandiflora, Larrea tridentata
Protein: AS1 (Q9FRX6) [Antirrhinum majus]; A0A075BX21 [Coreopsis grandiflora]; Q6UIL3 [Larrea tridentata]
Natural substrates and products: 2 2',3,4,4',6'-pentahydroxychalcone + O2 -> bracteatin + 2 H2O [Coreopsis grandiflora]; 2 L-dopa + O2 -> 2 dopaquinone + 2 H2O [Beta vulgaris, Juglans regia, Larrea tridentata, Antirrhinum majus, Coreopsis grandiflora]; 2',4',6',4-tetrahydroxychalcone + O2 -> aureusidin + H2O [Coreopsis grandiflora]; L-tyrosine + O2 -> dopaquinone + H2O [Beta vulgaris, Juglans regia, Larrea tridentata, Antirrhinum majus, Coreopsis grandiflora]; In Juglans regia, PPO is encoded by a single gene and has both catechol oxidase activity (oxidation of o-diphenols to their corresponding o-quinones, EC 1.10.3.1) and tyrosinase activity (hydroxylation of monophenols to o-diphenols, EC 1.14.18.1) [Juglans regia]; in Juglans regia, PPO is encoded by a single gene and has both catechol oxidase activity (oxidation of o-diphenols to their corresponding o-quinones, EC 1.10.3.1) and tyrosinase activity (hydroxylation of monophenols to o-diphenols, EC 1.14.18.1). The Larrea tridentate PPO gene product acts as a (+)-larreatricin 3'-hydroxylase in vivo [Larrea tridentata]; most plant polphenol oxidases have catechol oxidase activity (oxidation of o-diphenols to their corresponding o-quinones, EC1.10.3.1) and the ability to hydroxylate monophenols to o-diphenols (tyrosinase, EC 1.14.18.1) [Beta vulgaris]; substrate specificity allows elucidation of a likely mechanism of aurone formation from 2,4,6,4-tetrahydroxychalcone or PHC involving both tyrosinase and catechol oxidase activities of the Antirrhinum majus PPO, pathway overview. Starting with THC, tyrosinase and catechol oxidase activity result in 3-hydroxylation and formation of the corresponding o-quinone. Besides aurone synthase PPO, a cytochrome P450 chalcone 3-hydroxylase is also involved in the 3-hydroxylation step [Coreopsis grandiflora]; substrate specificity allows elucidation of a likely mechanism of aurone formation from 2,4,6,4-tetrahydroxychalcone or PHC involving both tyrosinase and catechol oxidase activities of the Antirrhinum majus PPO, pathway overview. Starting with THC, tyrosinase and catechol oxidase activity result in 3-hydroxylation and formation of the corresponding o-quinone. Whether aureusidine synthase PPO carries out the 3-hydroxylation reaction in vivo, or whether a cytochrome P450 chalcone 3-hydroxylase is also involved is not definitively established. Aureusidine synthase, EC 1.21.3.6, likely forms the same quinone from 2',3,4,4',6'-pentahydroxychalcone without the need for the 3-hydroxylation step. The resulting quinone is predicted to undergo a 2-step non-enzyme mediated rearrangement to form aureusidin [Antirrhinum majus]
Substrates and products: 3'-hydroxy-larreatricin + O2 -> 3,3'-dihydroxylarreatricin (3-hydroxylation) [Larrea tridentata]; 3-hydroxy-larreatricin + O2 -> 3,3'-dihydroxylarreatricin (3'-hydroxylation) [Larrea tridentata]; larreatricin + O2 -> 3'-hydroxy-larreatricin (3'-hydroxylation) [Larrea tridentata]; larreatricin + O2 -> 3-hydroxy-larreatricin (3-hydroxylation) [Larrea tridentata]; the purified lenzyme also shows highly enantiospecific larreatricin-3'-hydroxylase activity, EC 1.14.99.47 [Larrea tridentata]
Metals and ions: Cu2+ (a copper-containing enzyme) [Beta vulgaris, Juglans regia, Larrea tridentata, Antirrhinum majus, Coreopsis grandiflora]
Function: malfunction (with 95% reduction in catechol oxidase activity relative to wild-type controls, the plants develop a phenotype with disease-like necrotic lesions. Levels of salicylic acid, H2O2, or malondialdehyde are not significantly different in the PPO-silenced leaves compared to wild-type leaves. Metabolomic analysis of PPO-silenced and wild-type leaves reveal significant differences in many metabolites, particularly phenylpropanoids, and about 10fold increased levels of tyramine. Although L-DOPA is undetectable in both PPO-silenced and wild-type walnut plants, levels of dopamine (derived from either L-DOPA or tyramine) and 5,6 dihydroxyindole (derived from L-DOPA) are reduced approximately 6 and 100fold, respectively, in PPO-silenced plants relative to wild-type controls) [Juglans regia]; metabolism (PPO-mediated conversion of tyrosine to L-DOPA, tyrosine metabolism in walnut, pathway overview) [Juglans regia]; metabolism (substrate specificity allows elucidation of a likely mechanism of aurone formation from 2,4,6,4-tetrahydroxychalcone or PHC involving both tyrosinase and catechol oxidase activities of the Antirrhinum majus PPO, pathway overview. Starting with THC, tyrosinase and catechol oxidase activity result in 3-hydroxylation and formation of the corresponding o-quinone. Besides aurone synthase PPO, a cytochrome P450 chalcone 3-hydroxylase is also involved in the 3-hydroxylation step) [Coreopsis grandiflora]; metabolism (substrate specificity allows elucidation of a likely mechanism of aurone formation from 2,4,6,4-tetrahydroxychalcone or PHC involving both tyrosinase and catechol oxidase activities of the Antirrhinum majus PPO, pathway overview. Starting with THC, tyrosinase and catechol oxidase activity result in 3-hydroxylation and formation of the corresponding o-quinone. Whether aureusidine synthase PPO carries out the 3-hydroxylation reaction in vivo, or whether a cytochrome P450 chalcone 3-hydroxylase is also involved is not definitively established. Aureusidine synthase, EC 1.21.3.6, likely forms the same quinone from 2',3,4,4',6'-pentahydroxychalcone without the need for the 3-hydroxylation step. The resulting quinone is predicted to undergo a 2-step non-enzyme mediated rearrangement to form aureusidine) [Antirrhinum majus]; metabolism (the enzyme is involved in the first step in betalain biosynthesis, the conversion of tyrosine into L-DOP, i.e. L-3,4-dihydroxyphenylalanine. The resulting L-DOPA can be a substrate for DOPA 4,5-dioxygenase (DODA) that cleaves the aromatic ring to form 4,5-seco-DOPA. The cleavage product spontaneously rearranges to form betalamic acid, which can condense with amino acids or other amine groups to form yellow betaxanthins. Condensation of betalamic acid with cyclo-DOPA forms the red betacyanin pigments. The catechol oxidase activity of PPO is involved in the oxidation of DOPA to DOPA quinone that can spontaneously rearrange to form the cyclo-DOPA moiety of the red betacyanin betalains, pathway overview) [Beta vulgaris]; metabolism (the tyrosinase activity of PPO is involved in biosynthesis of 8-8'-linked lignans, e.g. nordihydroguaiaretic acid (NDGA), in creosote bush, pathway overview) [Larrea tridentata]; physiological function (PPOs have a role in postharvest browning, secondary reactions of PPO-generated o-quinones with cellular nucleophiles leading to the familiar discoloration of fresh products and plant materials) [Beta vulgaris, Juglans regia, Larrea tridentata]; physiological function (PPOs have a role in postharvest browning, secondary reactions of PPO-generated o-quinones with cellular nucleophiles leading to the familiar discoloration of fresh products and plant materials. Aurones (aureusidin and bracteatin) are formed from 2,4,6,4-tetrahydroxychalcone or 2,4,6,3,4-pentahydroxychalcone upon incubation with extracts of yellow snapdragon flowers through activity of aureusidin (or aurone) synthase, EC 1.21.3.6) [Antirrhinum majus]; physiological function (PPOs have a role in postharvest browning, secondary reactions of PPO-generated o-quinones with cellular nucleophiles leading to the familiar discoloration of fresh products and plant materials. Aurones (aureusidin and bracteatin) are formed from 2,4,6,4-tetrahydroxychalcone or 2,4,6,3,4-pentahydroxychalcone upon incubation with extracts of yellow snapdragon flowers through activity of aureusidin (or aurone) synthase.) [Coreopsis grandiflora]
Localisation: chloroplast [Beta vulgaris, Juglans regia, Coreopsis grandiflora]; chloroplast (Larrea tridentata PPO contains N-terminal sequences predicting its localization to the chloroplast thylakoid lumen) [Larrea tridentata]; thylakoid [Larrea tridentata]; vacuole [Antirrhinum majus]
Source tissue: flower [Antirrhinum majus]; leaf [Juglans regia]; root [Beta vulgaris]; tuber [Beta vulgaris]
Variants: generation of several PPO-silenced RNAi transgenic lines that show over 95% reduction in catechol oxidase activity relative to wild-type controls, the plants develop a phenotype with disease-like necrotic lesions. Levels of salicylic acid, H2O2, or malondialdehyde are not significantly different in the PPO-silenced leaves compared to wild-type leaves. Metabolomic analysis of PPO-silenced and wild-type leaves reveal significant differences in many metabolites, particularly phenylpropanoids, and about 10fold increased levels of tyramine. Although L-DOPA is undetectable in both PPO-silenced and wild-type walnut plants, levels of dopamine (derived from either L-DOPA or tyramine) and 5,6 dihydroxyindole (derived from L-DOPA) are reduced approximately 6 and 100fold, respectively, in PPO-silenced plants relative to wild-type controls [Juglans regia]
Cloning: gene AS1, DNA and amino acid sequence determination and analyis [Antirrhinum majus, Coreopsis grandiflora]; gene PPO, DNA and amino acid sequence determination and analyis [Larrea tridentata]; single gene [Juglans regia]
Purification: native enzyme to homogeneity from yellow snapdragon flower buds [Antirrhinum majus, Coreopsis grandiflora]
Names used: aurone synthase [Coreopsis grandiflora]; catechol oxidase [Beta vulgaris, Juglans regia, Larrea tridentata, Antirrhinum majus, Coreopsis grandiflora]; cf. EC 1.21.3.6 [Antirrhinum majus]; polyphenol oxidase [Beta vulgaris, Juglans regia, Larrea tridentata, Antirrhinum majus, Coreopsis grandiflora]; tyrosinase [Beta vulgaris, Juglans regia, Larrea tridentata, Antirrhinum majus, Coreopsis grandiflora]

Gou, L.; Lee, J.; Hao, H.; Park, Y.D.; Zhan, Y.; Lue, Z.R. The effect of oxaloacetic acid on tyrosinase activity and structure Integration of inhibition kinetics with docking simulation (2017), Int. J. Biol. Macromol., 101, 59-66 .
Organisms: Agaricus bisporus
Natural substrates and products: 2 L-dopa + O2 -> 2 dopaquinone + 2 H2O
Metals and ions: Cu2+ (a copper-containing enzyme)
Inhibitors (-): 2-oxoglutaric acid (AKG, a reversible inhibitor of tyrosinase, inhibition kinetics integrated with molecular dynamics simulations reveal a complex induced parabolic slope mixed-type inhibition. AKG significantly inhibits the L-dopa oxidation of tyrosinase in a dose-dependent manner, complete inactivation at about 25 mM. Enzyme residues His85, His259, Asn260, Phe264, Met280, Gly281, and Val283 interact with the inhibitor)
Ki: inhibition kinetics, double-reciprocal kinetic analysis, overview; 7.93 mM for 2-oxoglutaric acid (pH 7.0, 25°C)
IC50: 15 mM for 2-oxoglutaric acid (pH 7.0, 25°C)
Function: physiological function (tyrosinase is a multifunctional copper-containing metalloenzyme that is critical for melanin pigment production anddetoxification of phenol compounds. The catalytic roles of tyrosinase include multifunctional distinctions such as hydroxylaseand oxidase functions, and tyrosinase possesses catalase, peroxygenase, phenolase, and catecholase activities)
Source tissue: commercial preparation
Molecular weight: 128000 Da
pH optimum: 7 (assay at)
Temperature optimum: 25 °C (assay at)

Hu, Y.H.; Chen, Q.X.; Cui, Y.; Gao, H.J.; Xu, L.; Yu, X.Y.; Wang, Y.; Yan, C.L.; Wang, Q. 4-Hydroxy cinnamic acid as mushroom preservation anti-tyrosinase activity kinetics and application (2016), Int. J. Biol. Macromol., 86, 489-495 .
Organisms: Agaricus bisporus
Natural substrates and products: 2 L-dopa + O2 -> 2 dopaquinone + 2 H2O
Metals and ions: Cu2+ (a copper-containing enzyme)
Inhibitors (-): 4-hydroxycinnamic acid (competitive inhibition of tyrosinase by 4-hydroxycinnamic acid is a slow, reversible reaction with fractional remaining activity, has no effects on the proliferation of normal liver L02 cells, delays the mushroom browning. Molecular docking analysis and kinetic modeling, structure-function analysis, detailed overview)
Ki: inhibitory kinetics of 4-hydroxycinnamic acid on mushroom tyrosinase, kinetic modeling
Source tissue: commercial preparation
pH optimum: 6.8 (assay at)
Temperature optimum: 30 °C (assay at)
Names used: mushroom tyrosinase

Cai, X.; Hong, Y.; Wang, S.; Zhao, L.; Rao, P. Purification and enzymatic characteristics of a novel polyphenol oxidase from lotus seed (Nelumbo nucifera Gaertn.) (2015), Int. J. Food Sci. Technol., 50, 1026-1032 .
Organisms: Nelumbo nucifera
Protein: LOC104586461 (A0A1U7Z3Y9)
Natural substrates and products: 2 catechol + O2 -> 2 1,2-benzoquinone + 2 H2O
Metals and ions: Cu2+ (activates by 85%, required for activity, a copper enzyme)
Inhibitors (-): ascorbic acid (complete inhhibition at 50 mM); Ba2+ (16.45% inhhibition at 20 mM); Ca2+ (29.60% inhhibition at 20 mM); Citric acid (42.70% inhhibition at 50 mM); Co2+ (82.73% inhhibition at 20 mM); EDTA (19.42% inhhibition at 50 mM); guanidine hydrochloride (2.9% inhhibition at 50 mM); Mg2+ (15.13% inhhibition at 20 mM); Mn2+ (38.16% inhhibition at 20 mM); no inhibition by Li+. The Cu2+, the active centre of PPO, can be chelated by EDTA and ascorbic acid or replaced by other metal ions such as Ca2+, Zn2+ and Co2+, which cause the inactivation of PPO; SDS (43.17% inhhibition at 50 mM); sodium hydrogen sulfite (complete inhhibition at 50 mM); sodium sulfite (complete inhhibition at 50 mM); sodium thiosulfate (complete inhhibition at 50 mM); Thiourea (complete inhhibition at 50 mM); Urea (1.44% inhhibition at 50 mM); Zn2+ (76.36% inhhibition at 20 mM)
KM: 0.604 mM for catechol (pH 7.0, 20°C)
Function: Cu2+ existing in the active centre of PPOs is likely to be dissociated in relatively extreme acid environment, and might form the precipitate of copper hydroxide in relatively extreme alkaline environment
Source tissue: seed
Subunits: x * 38600, SDS-PAGE
pH optimum: 7
pH range: 4.5-10 (activity range, profile overview)
Temperature optimum: 20 °C
Temperature range: 5-60 °C (activity range, profile overview)
pH stability: 3 (purified native enzyme, loss of 50% activity); 4-7 (purified native enzyme, stable at); 9 (purified native enzyme, loss of 70% activity)
Thermal stability: 50 °C (purified native enzyme, stable up to); 80 °C (purified native enzyme, inactivation)
Purification: native enzyme from seed by ammonium sulfate fractionation and affinity chromatography
Application: food industry (the enzymatic properties of PPO probably provide practical application in inhibiting the PPO activity and preventing enzymatic browning in the process of picking, transportation, processing and storage of fresh lotus seeds)
Names used: polyphenol oxidase; PPO

del Mar Garcia-Molina, M.; Munoz-Munoz, J.L.; Berna, J.; Garcia-Ruiz, P.A.; Rodriguez-Lopez, J.N.; Garcia-Canovas, F. Catalysis and inactivation of tyrosinase in its action on hydroxyhydroquinone (2014), IUBMB Life, 66, 122-127 .
Organisms: Agaricus bisporus
Substrates and products: hydroxyhydroquinone + O2 -> 2-hydroxy-p-benzoquinone + H2O (the oxidation of hydroxyhydroquinone by O2 catalyzed by tyrosinase occurs simultaneously with the non-enzymatic oxidation of hydroxyhydroquinone at pH 7.0, the identical isosbestic points indicating that there is a stoichiometric transformation from hydroxyhydroquinone to 2-hydroxy p-benzoquinone, a red p-quinone); hydroxyhydroquinone autooxidation depends on the pH, overview
Metals and ions: Cu2+ (a copper-containing enzyme)
KM: possible kinetic mechanism for explaining the action of tyrosinase on hydroxyhydroquinone, detailed overview; 0.4 mM for Hydroxyhydroquinone (pH and temperature not specified in the publication)
kcat: 229 s-1 for Hydroxyhydroquinone (pH and temperature not specified in the publication)
Source tissue: commercial preparation
Names used: mushroom tyrosinase

Ortiz-Ruiz, C.V.; Maria-Solano, M.A.; Garcia-Molina, M.d.e.l. .M.; Varon, R.; Tudela, J.; Tomas, V.; Garcia-Canovas, F. Kinetic characterization of substrate-analogous inhibitors of tyrosinase (2015), IUBMB Life, 67, 757-767 .
Organisms: Agaricus bisporus
Reaction and mechanism: L-tyrosine + O2 = dopaquinone + H2O (reaction mechanism with mono- and diphenols, overview)
Natural substrates and products: 2 L-dopa + O2 -> 2 dopaquinone + 2 H2O; tyrosine + O2 -> dopaquinone + H2O
Substrates and products: 2 2-methyl-L-dopa + O2 -> 2 2-methyldopaquinone + 2 H2O; 2-methyl-L-tyrosine + O2 -> 2-methyldopaquinone + H2O; L-tyrosine + O2 -> dopaquinone + H2O
Metals and ions: Cu2+ (a copper-containing enzyme)
Inhibitors (-): 2,4-dichlorocinnamic acid; 2-chlorocinnamic acid; 2-cyano-4-hydroxycinnamic acid; 4-Aminobenzoic acid (a noncompetitive inhibitor); benzoic acid (competitive inhibition, 45% inhibition of diphenolase activity at 0.7 mM, 42% inhibition of monophenolase activity at 0.7 mM); Cinnamic acid (competitive inhibition, 48% inhibition of diphenolase activity at 1.0 mM, 50% inhibition of monophenolase activity at 1.0 mM); inhibition mechanism of mono- and diphenolase activities, overview
Ki: inhibition kinetics of mono- and diphenolase activities, detailed overview; 0.44-0.59 mM for Cinnamic acid (versus different substrates, pH and temperature not specified in the publication); 0.53-0.6 mM for benzoic acid (versus different substrates, pH and temperature not specified in the publication)
KM: Michaelis-Menten kinetics
Source tissue: commercial preparation
Names used: mushroom tyrosinase

Ortiz-Ruiz, C.V.; Ballesta de Los Santos, M.; Berna, J.; Fenoll, J.; Garcia-Ruiz, P.A.; Tudela, J.; Garcia-Canovas, F. Kinetic characterization of oxyresveratrol as a tyrosinase substrate (2015), IUBMB Life, 67, 828-836 .
Organisms: Agaricus bisporus
Natural substrates and products: L-tyrosine + O2 -> dopaquinone + H2O
Substrates and products: 4-hydroxyanisole + O2 -> ?; oxyresveratrol + O2 -> ? (tyrosinase hydroxylates the oxyresveratrol to an o-diphenol and oxidizes the latter to an o-quinone, which finally isomerizes to p-quinone. For these reactions to take place the presence of the Eox (oxy-tyrosinase) form is necessary, analysis of the catalytic mechanism, overview. The compound can also act as inhibitor of tyrosinase); resveratrol + O2 -> ?
Metals and ions: Cu2+ (a copper-containing enzyme)
Inhibitors (-): 4-hydroxyanisole (can also act as enzyme substrate); oxyresveratrol (a stilbenoid and reversible, non-competitive, and strong inhibitor of tyrosinase, is proposed as skin-whitening and anti-browning agent, can also act as enzyme substrate); resveratrol (can also act as enzyme substrate)
Ki: inhibition kinetics
IC50: 0.0012 mM for oxyresveratrol (pH 7.0, 25°C)
KM: Michaelis-Menten kinetics; 0.00865 mM for oxyresveratrol (pH 7.0, 25°C); 0.08 mM for 4-hydroxyanisole (pH 7.0, 25°C); 0.21 mM for L-tyrosine (pH 7.0, 25°C)
kcat: 5.39 s-1 for oxyresveratrol (pH 7.0, 25°C); 7.9 s-1 for L-tyrosine (pH 7.0, 25°C); 184.2 s-1 for 4-hydroxyanisole (pH 7.0, 25°C)
kcat/KM: 33 mM-1 s-1 for L-tyrosine (pH 7.0, 25°C); 620 mM-1 s-1 for oxyresveratrol (pH 7.0, 25°C); 2300 mM-1 s-1 for 4-hydroxyanisole (pH 7.0, 25°C)
Source tissue: commercial preparation
pH optimum: 7 (assay at)
Temperature optimum: 25 °C (assay at)
Names used: mushroom tyrosinase

Patil, S.; Sistla, S.; Jadhav, J. Screening of inhibitors for mushroom tyrosinase using surface plasmon resonance (2014), J. Agric. Food Chem., 62, 11594-11601 .
Organisms: Agaricus bisporus
Natural substrates and products: 2 L-dopa + O2 -> 2 dopaquinone + 2 H2O; L-tyrosine + O2 -> dopaquinone + H2O
Substrates and products: monophenolase and diphenolase activities of mushroom tyrosinase are performed using L-tyrosine and L-DOPA, respectively, by measuring the dopachrome accumulation at 475 nm before immobilization on the chip surface for surface plasmon resonance analysis
Inhibitors (-): catechol (enzyme-inhibitor interaction measurement by SPR); inhibitor screening using surface plasmon resonance (SPR), two-state modeling. Structural changes of the mushroom tyrosinase in the presence of inhibitors are analyzed by circular dichroism spectroscopy; phloroglucinol (enzyme-inhibitor interaction measurement by SPR); pyrogallol (enzyme-inhibitor interaction measurement by SPR); saffron (enzyme-inhibitor interaction measurement by SPR); Tannic acid (enzyme-inhibitor interaction measurement by SPR)
Ki: inhibition kinetics
Function: physiological function (tyrosinase is a multifunctional copper-containing oxygenase and catalyzes the hydroxylation of a monophenol and the conversion of o-diphenols to the corresponding o-quinones. These quinones are highly reactive compounds that can polymerize spontaneously to form melanin. Products formed as a result of tyrosinase activity are precursors for skin pigmentation, defense, and protective mechanisms in fungi)
Source tissue: commercial preparation
Application: drug development (the regulation of melanin synthesis via the inhibition of tyrosinase is a research topic in the context of preventing hyperpigmentation, thus tyrosinase inhibitors are increasingly important in the food, medical, and cosmetic industries. The evaluated suface plasmon resonance biosensor has the potential to be used in the detection and screening of inhibitor drug candidates)
Names used: mushroom tyrosinase

Palma-Orozco, G.; Marrufo-Hernandez, N.A.; Sampedro, J.G.; Najera, H. Purification and partial biochemical characterization of polyphenol oxidase from mango (Mangifera indica cv. Manila) (2014), J. Agric. Food Chem., 62, 9832-9840 .
Organisms: Mangifera indica
Protein: cv. Manila
Natural substrates and products: 4-methylcatechol + O2 -> ?; catechol + O2 -> ?; pyrogallol + O2 -> ?
Substrates and products: caffeic acid, ferulic acid, epicatechin, and phenol are no substrates
Metals and ions: CaCl2 (68% activation at 0.1 mM, 97% activation at 1 mM); KCl (13% activation at 0.1 mM, 20% activation at 10 mM); MgSO4 (23% activation at 0.1 mM, 49% activation at 10 mM); MnSO4 (77% activation at 10 mM); Na2SO4 (95% activation at 10 mM); ZnSO4 (14% activation at 0.1 mM, 82% activation at 10 mM)
Inhibitors (-): ascorbic acid (complete inhibition at 0.1 mM); benzoic acid (31% inhibition at 0.1 mM, 52% inhibition at 10 mM); Citric acid (30% inhibition at 0.1 mM, 33% inhibition at 10 mM); CuSO4 (87% inhibition at 0.1 mM, 50% inhibition at 10 mM); EDTA (10% inhibition at 0.1 mM, 21% inhibition at 10 mM); kojic acid (48% inhibition at 0.1 mM, complete inhibition at 10 mM); MgCl2 (10% inhibition at 0.1-1.0 mM, 11% inhibition at 10 mM); NaCl (55% inhibition at 0.1 mM, 59% inhibition at 10 mM); potassium sorbate (23% inhibition at 0.1 mM, 37% inhibition at 10 mM); Sodium metabisulfite (complete inhibition at 0.1 mM); succinic acid (18% inhibition at 0.1 mM, 31% inhibition at 10 mM); tropolone (complete inhibition at 0.1 mM)
KM: 2.77 mM for pyrogallol (pH 7.0, 25°C); 3.14 mM for 4-methylcatechol (pH 7.0, 25°C); 15.14 mM for catechol (pH 7.0, 25°C)
Specific activity: 8839 µmol/min/mg (purified native enzyme, pH 7.0, 25°C)
Source tissue: fruit
Subunits: dimer (2 * 31500, SDS-PAGE)
Molecular weight: 65000 Da (gel filtration)
pH optimum: 6
pH range: 3-7 (activity range, drastic decrease in activity at pH 7.5 and above)
Temperature optimum: 65 °C
Temperature range: 20-70 °C (activity range, inactivation at 80°C)
Thermal stability: 20-70 °C (stable at)
Purification: native enzyme from fruit 216fold by ammonium sulfate fractionation, hydrophobic interaction chromatography, dialysis, anion exchange chromatography, followed by gel filtration, to homogeneity
Names used: polyphenol oxidase; PPO

Asthana, S.; Zucca, P.; Vargiu, A.V.; Sanjust, E.; Ruggerone, P.; Rescigno, A. Structure-activity relationship study of hydroxycoumarins and mushroom tyrosinase (2015), J. Agric. Food Chem., 63, 7236-7244 .
Organisms: Agaricus bisporus
Natural substrates and products: 2 L-dopa + O2 -> 2 dopaquinone + 2 H2O; tyrosine + O2 -> dopaquinone + H2O
Inhibitors (-): 3-hydroxycoumarin; 4-Hydroxycoumarin (weak inhibition); 6-hydroxycoumarin (weak inhibition); 7-hydroxycoumarin; esculetin (6,7-dihydroxycoumarin, weak inhibition); hydroxycoumarin derivatives as enzyme inhibitors, molecular docking study, structure-activity relationships, overview; tropolone
Source tissue: commercial preparation
pH optimum: 6.5 (assay at)
Temperature optimum: 25 °C (assay at)
Names used: mushroom tyrosinase

Chai, W.M.; Wei, M.K.; Wang, R.; Deng, R.G.; Zou, Z.R.; Peng, Y.Y. Avocado proanthocyanidins as a source of tyrosinase inhibitors structure characterization, inhibitory activity, and mechanism (2015), J. Agric. Food Chem., 63, 7381-7387 .
Organisms: Agaricus bisporus
Natural substrates and products: 2 L-dopa + O2 -> 2 dopaquinone + 2 H2O; tyrosine + O2 -> dopaquinone + H2O
Metals and ions: Cu2+ (a copper-containing enzyme)
Inhibitors (-): afzelechin; catechin; epiafzelechin; epicatechin; epigallocatechin; gallocatechin; avocado proanthocyanidins, from Persea americana fruits, are a source of tyrosinase inhibitors, they are reversible and competitive inhibitors, structure-activity relationships, and inhibition mechanism, overview. Ligand structure analysis by mass spectroscopy; procyanidin; prodelphindin; propelargonidin
Source tissue: commercial preparation
Names used: mushroom tyrosinase

Liu, X.; Jia, Y.L.; Chen, J.W.; Liang, G.; Guo, H.Y.; Hu, Y.H.; Shi, Y.; Zhou, H.T.; Chen, Q.X. Inhibition effects of benzylideneacetone, benzylacetone, and 4-phenyl-2-butanol on the activity of mushroom tyrosinase (2015), J. Biosci. Bioeng., 119, 275-279 .
Organisms: Agaricus bisporus
Natural substrates and products: 2 L-dopa + O2 -> 2 dopaquinone + 2 H2O
Metals and ions: Cu2+ (a copper-containing enzyme)
Inhibitors (-): 4-phenyl-2-butanol (a reversible, potent inhibitor of tyrosinase, mixed-type inhibitor fothe monophenoase activity and noncompetitive-type inhibitor for the diphenolase activity); benzylacetone (a reversible, potent inhibitor of tyrosinase, mixed-type inhibitor); benzylideneacetone (a reversible, potent inhibitor of tyrosinase, mixed-type inhibitor)
Ki: inhibition kinetics, type, and constants, and inhibition mechanism of benzylideneacetone, benzylacetone, and 4-phenyl-2-butanol, overview
IC50: 0.6 mM for benzylacetone (inhibition of diphenolase activity of the enzyme, pH and temperature not specified in the publication); 0.8 mM for 4-phenyl-2-butanol (inhibition of diphenolase activity of the enzyme, pH and temperature not specified in the publication); 1.1 mM for 4-phenyl-2-butanol (inhibition of monophenolase activity of the enzyme, pH and temperature not specified in the publication); 1.5 mM for benzylideneacetone (inhibition of monophenolase activity of the enzyme, pH and temperature not specified in the publication); 2 mM for benzylideneacetone (inhibition of diphenolase activity of the enzyme, pH and temperature not specified in the publication); 2.8 mM for benzylacetone (inhibition of monophenolase activity of the enzyme, pH and temperature not specified in the publication)
Function: tyrosinase is a kind of multiple functional oxidase containing di-copper catalytic core
Source tissue: commercial preparation
Names used: mushroom tyrosinase

Harir, M.; Bellahcene, M.; Baratto, M.C.; Pollini, S.; Rossolini, G.M.; Trabalzini, L.; Fatarella, E.; Pogni, R. Isolation and characterization of a novel tyrosinase produced by Sahara soil actinobacteria and immobilization on nylon nanofiber membranes (2017), J. Biotechnol., 265, 54-64 .
Organisms: Streptomyces cyaneofuscatus, Streptomyces cyaneofuscatus Ms1, Streptomyces cyaneofuscatus NRRL B-2570, uncultured bacterium
Protein: A0A2H4QH72 (several strains are isolated from Algerian Sahara soil) [Streptomyces cyaneofuscatus]; several strains are isolated from Algerian Sahara soil [Streptomyces cyaneofuscatus Ms1]; A0A2H4QH72 [Streptomyces cyaneofuscatus NRRL B-2570]; Sahara soil actinobacteria Ms1 [uncultured bacterium]
Natural substrates and products: 2 L-dopa + O2 -> 2 dopaquinone + 2 H2O [uncultured bacterium, Streptomyces cyaneofuscatus, Streptomyces cyaneofuscatus Ms1, Streptomyces cyaneofuscatus NRRL B-2570]
Metals and ions: Cu2+ (a copper-containing enzyme) [uncultured bacterium, Streptomyces cyaneofuscatus]; tyrosinase activity is enhanced in general by all the cations tested, apart for Ca2+ and Fe2+, that are poor inhibitors of the enzyme. No inhibition by 1 mM NaCl [Streptomyces cyaneofuscatus]
Inhibitors (-): ascorbate (complete inhibition at 0.1 mM) [Streptomyces cyaneofuscatus]; EDTA (34% inhibition at 10 mM) [Streptomyces cyaneofuscatus]; L-cysteine (complete inhibition at 0.05 mM) [Streptomyces cyaneofuscatus]; SDS (78% inhibition at 0.05 mM) [Streptomyces cyaneofuscatus]; Sodium metabisulfite (complete inhibition at 0.1 mM) [Streptomyces cyaneofuscatus]
Specific activity: 47.6 µmol/min/mg (purified enzyme, pH 7.0, temperature not specified in the publication) [Streptomyces cyaneofuscatus]
Function: evolution (Ms1 genome scaffolds with publicly available Streptomyces genus whole genome sequences show the highest nucleotide identity (99%) with Streptomyces cyaneofuscatus strain NRRL B-2570, genes melC1 and melC2) [uncultured bacterium]
Localisation: extracellular [Streptomyces cyaneofuscatus]
Variants: enzyme immobilization on electrospun nylon nanofiber membranes [uncultured bacterium, Streptomyces cyaneofuscatus]
Subunits: x * 30000, SDS-PAGE [Streptomyces cyaneofuscatus]
pH optimum: 7 (assay at) [uncultured bacterium, Streptomyces cyaneofuscatus]
Temperature optimum: 55 °C [uncultured bacterium, Streptomyces cyaneofuscatus]
Temperature range: 5-70 °C (over 60% of maximal activity within this range) [uncultured bacterium, Streptomyces cyaneofuscatus]
Thermal stability: 30-40 °C (purified enzyme, 90 min, stable at) [uncultured bacterium, Streptomyces cyaneofuscatus]; 50 °C (purified enzyme, loss of 50% activity after 30 min, and of 80% activity after 90 min) [uncultured bacterium, Streptomyces cyaneofuscatus]; 60 °C (purified enzyme, inactivation within a few minutes) [uncultured bacterium, Streptomyces cyaneofuscatus]
Organic solvents: Acetone (inhibits the activity 20-50% at 10-20% v/v) [Streptomyces cyaneofuscatus]; Ethanol (inhibits the activity 50% at 10% v/v) [Streptomyces cyaneofuscatus]; Methanol (inhibits the activity 50% at 30% v/v) [Streptomyces cyaneofuscatus]
Cloning: DNA and amino acid sequence determination and analysis, sequence comparisons [uncultured bacterium, Streptomyces cyaneofuscatus]
Purification: native enzyme 6.8fold by ammonium sulfate fractionation and anion exchange chromatography [Streptomyces cyaneofuscatus]
Names used: melC2 [Streptomyces cyaneofuscatus]; MelC2 tyrosinase [Streptomyces cyaneofuscatus]

Feng, X.; Liu, F.; Lin, C.; Lin, X.; Liu, N.; Wang, X. Purification and characterization of polyphenol oxidase from the bud of Lonicera confusa (2014), J. Food Biochem., 38, 533-541 .
Organisms: Lonicera confusa
Natural substrates and products: 2 catechol + O2 -> 2 1,2-benzoquinone + 2 H2O; 2 L-dopa + O2 -> 2 dopaquinone + 2 H2O; 2 pyrocatechol + O2 -> ?; L-tyrosine + O2 -> dopaquinone + H2O; the PPO from Lonicera confusa exhibits both diphenolase and triphenolase activities, substrates monophenol (L-tyrosine), diphenols (L-DOPA, catechol, caffeic acid) and triphenols (pyrogallic acid, methyl gallate and gallic acid) are used by the enzyme
Substrates and products: caffeic acid + O2 -> ? + 2 H2O; gallate + O2 -> ? + 2 H2O; methylgallate + O2 -> ? + 2 H2O; pyrogallate + O2 -> ? + 2 H2O
Metals and ions: Ca2+ (activates by 34% at 5 mM and 45% at 10 mM); Cu2+ (a copper-containing enzyme, exogenous Cu2+ inhibits the enzyme by avbout 55% at 1-10 mM); Mg2+ (activates by 46% at 5 mM and 59% at 10 mM); Mn2+ (activates by 76% at 5 mM and 101% at 10 mM); Zn2+ (activates by 6% at 5 mM and inhibits by 34% at 10 mM)
Inhibitors (-): ascorbic acid (strong inhibitor, 78% inhibition at 1 mM, 88% inhibition at 10 mM); Citric acid (12% inhibition at 1 mM, 60% inhibition at 10 mM); Cu2+ (52% inhibition at 1 mM, 58% inhibition at 10 mM); EDTA (no inhibition at 1 mM, 17% inhibition at 10 mM); glutathione (52% inhibition at 1 mM, 56% inhibition at 10 mM); kojic acid (55% inhibition at 1 mM, 86% inhibition at 10 mM); poor inhibition by sodium chloride at 10 mM; Sodium metabisulfite (67% inhibition at 1 mM, 70% inhibition at 10 mM); sodium sulfite (66% inhibition at 1 mM, 70% inhibition at 10 mM); tropolone (48% inhibition at 1 mM, 64% inhibition at 10 mM); Zn2+ (activates by 6% at 5 mM and inhibits by 34% at 10 mM)
KM: Michaeli-Menten kinetics; 0.037 mM for caffeic acid (pH 8.5, 15°C); 0.071 mM for gallate (pH 8.5, 15°C); 0.11 mM for pyrogallate (pH 8.5, 15°C); 0.13 mM for methylgallate (pH 8.5, 15°C); 0.28 mM for catechol (pH 8.5, 15°C); 2.26 mM for L-Dopa (pH 8.5, 15°C)
Specific activity: 111.75 µmol/min/mg (crude enzyme extract, pH 8.5, 15°C); 2847.22 µmol/min/mg (purified enzyme, pH 8.5, 15°C)
Source tissue: flower bud
Subunits: monomer (1 * 28800, SDS-PAGE)
Molecular weight: 28800 Da (gel filtration combined with multiangle laser light scattering)
pH optimum: 8.5
pH range: 6.5-8.5 (at pH below 6.0, PPO is inactivated. The PPO activity rapidly increases with pH in the range of 6.5-8.5, above pH 8.5, the activity decreases to about 80% of maximal activity at pH 9.0-10.0)
Temperature optimum: 15 °C
pH stability: 8-10 (more than 80% of maximal activity is maintained between pH 9.0 and pH 10.0, high activity in the pH range of 8.0-10.0)
Thermal stability: 10-20 °C (purified native enzyme, 60 min, over 90% activity remaining); 40-60 °C (purified native enzyme, 60 min, loss of 50% activity); 60 °C (purified native enzyme, 10 min, loss of 30% activity); 70-80 °C (purified native enzyme, 10 min, loss of over 70% activity, inactivation)
Purification: native enzyme from flower buds 20.27fold by ammonium sulfate fractionation, dialysis, and anion exchange chromatography
Names used: polyphenol oxidase